Candidate Homo sapiens genes, from OCR of the figure and alias matching: PTGER4, PTGER1, PTGS1, PLCB1, TBXA2R, PTGER2, TBXAS1, PTGFR, PTGS2, PTGES, PLA2G4A, PTGIS, EPHX1, PTGIR, CYP2J2, EPHX2, PTGER3, NSDHL, ALDH9A1, ALDH1A1, ALDH2, AKR1B10, CYP26A1, ALDH7A1, CYP24A1, ALDH1A2, ALDH3A2, ALDH1B1, CYP27B1

Caption: The ordering and correlation network diagrams for the significant pathways. The Lung-cancer dataset was used for topology-based pathway analysis, and the two significant pathways, derived from the BioCarta and KEGG pathway databases, respectively. (a) Ordering networks of eicosanoid metabolism; (b) correlation networks of eicosanoid metabolism; (c) ordering networks of ascorbate and aldarate metabolism; (d) correlation networks of ascorbate and aldarate metabolism. Two class-specific networks (MPM and AD) are shown for each pathway. The network topology reveals the apparent difference between the two class-specific networks, as well as the change of the hub gene. In the ordering networks, the hub gene is ALOX5 in AD but is PTGS1 in MPM (a); the hub gene is CYP26A1 in AD but is ALDH1A2 in MPM (c).
Paper: Topology-based cancer classification and related pathway mining using microarray data. Chun-Chi Liu, et al. Nucleic Acids Res. 2006;34(14):4069-4080. PMC1557825, F4
Pathway figure: Ordering and correlation network diagrams for the significant pathways
